Regulon: PUR regulon
Species: Shewanella loihica PV-4
Database: RegPrecise 3
Biological process: Purine metabolism
Regulator family: [Other]
Regulog: PUR - Shewanellaceae
Regulator type: Transcription factor
Size: 8 genes in 4 operons
Method: comparative genomics reconstruction; positions are relative to the first gene's start codon

Regulated operons:
Operon gcvT-gcvH-gcvP
  Site: TATAATTTCGCCGCATTTTG at -302 (score 5.3)
  gcvT (Shew_3064): Aminomethyltransferase (glycine cleavage system T protein) (EC 2.1.2.10)
  gcvH (Shew_3063): Glycine cleavage system H protein
  gcvP (Shew_3062): Glycine dehydrogenase [decarboxylating] (glycine cleavage system P protein) (EC 1.4.4.2)
Operon guaB-guaA
  Site: TATAATCCCGCCGCAATATT at -56 (score 4.5)
  guaB (Shew_1297): Inosine-5'-monophosphate dehydrogenase (EC 1.1.1.205)
  guaA (Shew_1298): GMP synthase [glutamine-hydrolyzing] (EC 6.3.5.2)
Operon purM-purN
  Site: TAGAATAGCGCCGCATAAAA at -52 (score 5.4)
  purM (Shew_1513): Phosphoribosylformylglycinamidine cyclo-ligase (EC 6.3.3.1)
  purN (Shew_1512): Phosphoribosylglycinamide formyltransferase (EC 2.1.2.2)
Operon tsx
  Site: TAAAATGCGGCGCCAACAAA at -75 (score 4.6)
  tsx (Shew_2816): nucleoside-specific channel-forming protein, Tsx
